MNXR184090: reaction in the MetaNetX namespace

Reaction: ACP + L-alanyl-(2S,3E)-amino-4-methoxy-but-3-enoyl-L-alanine = L-alanyl-(2S,3E)-amino-4-methoxy-but-3-enoyl-L-alanyl-[AmbE non-ribosomal peptide synthase] + H2O
Not balanced or not checked.
Compounds:
- ACP (MNXM740696; seedM:cpd11493)
- L-alanyl-(2S,3E)-amino-4-methoxy-but-3-enoyl-L-alanine (MNXM818514; metacycM:CPD-20106), C11H19N3O5, charge 0, SMILES CO/C=C/[C@H](NC(=O)[C@H](C)[NH3+])C(=O)N[C@@H](C)C(=O)[O-]
- L-alanyl-(2S,3E)-amino-4-methoxy-but-3-enoyl-L-alanyl-[AmbE non-ribosomal peptide synthase] (MNXM743906; metacycM:L-alanyl-AMB-L-alanyl-AmbE), C25H43N6O12PS*2, charge 0, SMILES [*]N[C@@H](COP(=O)([O-])OCC(C)(C)[C@@H](O)C(=O)NCCC(=O)NCCSC(=O)[C@H](C)NC(=O)[C@H](/C=C/OC)NC(=O)[C@H](C)[NH3+])C([*])=O
- H2O (WATER; mnx:WATER), H2O, charge 0, SMILES [H]O[H]

The same reaction in each source database:
- ModelSEED rxn41509: H2O + L-alanyl-AMB-L-alanyl-AmbE = H+ + ACP + L-alanyl-(2S,3E)-amino-4-methoxy-but-3-enoyl-L-alanine
